Drug: Auranofin (JP19/USAN/INN)
KEGG drug D00237
Also called: Ridaura (TN)

[Properties]
Formula: C20H34AuO9PS
Exact mass: 678.1327
Mol weight: 678.49

[Efficacy]
Antirheumatic

[Diseases]
Rheumatoid arthritis

[Class]
Anti-inflammatory
DG01985  Disease modifying anti-rheumatic drug (DMARD)
DG01912  Gold preparations

[Classification]
Anatomical Therapeutic Chemical (ATC) classification > M MUSCULO-SKELETAL SYSTEM > M01 ANTIINFLAMMATORY AND ANTIRHEUMATIC PRODUCTS > M01C SPECIFIC ANTIRHEUMATIC AGENTS > M01CB Gold preparations > M01CB03 Auranofin
USP drug classification > Immunological Agents > Immunological Agents, Other > Immunological Agents, Miscellaneous > Auranofin
Drug groups > Anti-inflammatory > DG01985  Disease modifying anti-rheumatic drug (DMARD) > DG01912  Gold preparations
Drug classes > Antirheumatic agent > DG01985  Disease modifying anti-rheumatic drug (DMARD)
Drugs listed in the Japanese Pharmacopoeia > Chemicals

[Comment]
Same as: C06836
ATC code: M01CB03
Product: D00237<US>

[Cross-references]
CAS: 34031-32-8
PubChem: 7847304
ChEBI: 2922
J-GLOBAL: J365.199A
